References for The Ferrous Iron Transporter (IroT/MavN) Family (TC 2.A.132)

Abeyrathna, S.S., N.S. Abeyrathna, N.K. Thai, P. Sarkar, S. D''Arcy, and G. Meloni. (2019). IroT/MavN Is a Transmembrane Fe(II) Transporter: Metal Selectivity and Translocation Kinetics Revealed by Real-Time Transport. Biochemistry. [Epub: Ahead of Print]
Isaac, D.T., R.K. Laguna, N. Valtz, and R.R. Isberg. (2015). MavN is a Legionella pneumophila vacuole-associated protein required for efficient iron acquisition during intracellular growth. Proc. Natl. Acad. Sci. USA 112: E5208-5217.
Portier, E., H. Zheng, T. Sahr, D.M. Burnside, C. Mallama, C. Buchrieser, N.P. Cianciotto, and Y. Héchard. (2015). IroT/mavN, a new iron-regulated gene involved in Legionella pneumophila virulence against amoebae and macrophages. Environ Microbiol 17: 1338-1350.